Regulog: CelR - Enterobacteriales
Species: Enterobacteriales
Database: RegPrecise 3
Biological process: Cellobiose utilization
Effector: Cellobiose-6-phosphate
Regulator family: GntR/Others
Regulator type: Transcription factor
Regulation mode: repressor
Genomes: Erwinia carotovora subsp. atroseptica SCRI1043 (4 genes); Klebsiella pneumoniae subsp. pneumoniae MGH 78578 (3 genes); Enterobacter sp. 638 (3 genes)
Most common sites: GCTTATGGTATGCCAAAAAT, CATATTGGAATTCCAATATT, ATTTTTGGTATGCCAAACGC, GACTCTGGTATGCCAATGTC, ATATTTGGGATACCACTGTG, TGTTTTGGTATGCCAAAAGT

Regulated gene orthologs, most conserved first:
- celC (PTS system, cellobiose-specific IIC component (EC 2.7.1.69)): 3 of 3 genomes (ECA3647, KPN_03250, Ent638_3282)
- celH (Beta-glucosidase (EC 3.2.1.21)): 3 of 3 genomes (ECA3646, KPN_03249, Ent638_3281)
- celR (Predicted cellobiose utilization transcriptional repressor, GntR family): 3 of 3 genomes (ECA3644, KPN_03248, Ent638_3280)
- celB (PTS system, cellobiose-specific IIB component): 1 of 3 genomes (ECA3645)
